Members of one enzyme class:

- Transferred entry: 1.1.1.284 (S-(hydroxymethyl)glutathione dehydrogenase) and 4.4.1.22 (S-(hydroxymethyl)glutathione synthase)
- Transferred entry: 1.17.1.9 (formate dehydrogenase)
- aldehyde dehydrogenase (NAD(+)). an aldehyde + NAD(+) + H2O = a carboxylate + NADH + 2 H(+)
- aldehyde dehydrogenase (NADP(+)). an aldehyde + NADP(+) + H2O = a carboxylate + NADPH + 2 H(+)
- aldehyde dehydrogenase [NAD(P)(+)]. (1) an aldehyde + NAD(+) + H2O = a carboxylate + NADH + 2 H(+). (2) an aldehyde + NADP(+) + H2O = a carboxylate + NADPH + 2 H(+)
- Deleted entry
- benzaldehyde dehydrogenase (NADP(+)). benzaldehyde + NADP(+) + H2O = benzoate + NADPH + 2 H(+)
- betaine-aldehyde dehydrogenase. betaine aldehyde + NAD(+) + H2O = glycine betaine + NADH + 2 H(+)
- glyceraldehyde-3-phosphate dehydrogenase (NADP(+)). D-glyceraldehyde 3-phosphate + NADP(+) + H2O = (2R)-3-phosphoglycerate + NADPH + 2 H(+)
- acetaldehyde dehydrogenase (acetylating). acetaldehyde + NAD(+) + CoA = acetyl-CoA + NADH + H(+)
- aspartate-semialdehyde dehydrogenase. L-aspartate 4-semialdehyde + phosphate + NADP(+) = 4-phospho-L-aspartate + NADPH + H(+)
- glyceraldehyde-3-phosphate dehydrogenase (phosphorylating). D-glyceraldehyde 3-phosphate + phosphate + NAD(+) = (2R)-3-phospho-glyceroyl phosphate + NADH + H(+)
- glyceraldehyde-3-phosphate dehydrogenase (NADP(+)) (phosphorylating). D-glyceraldehyde 3-phosphate + phosphate + NADP(+) = (2R)-3-phospho-glyceroyl phosphate + NADPH + H(+)
- Transferred entry: 1.1.1.205 (IMP dehydrogenase)
- malonate-semialdehyde dehydrogenase. (1) 3-oxopropanoate + NADP(+) + H2O = malonate + NADPH + 2 H(+). (2) 3-oxopropanoate + NAD(+) + H2O = malonate + NADH + 2 H(+)
- succinate-semialdehyde dehydrogenase [NAD(P)(+)]. (1) succinate semialdehyde + NADP(+) + H2O = succinate + NADPH + 2 H(+). (2) succinate semialdehyde + NAD(+) + H2O = succinate + NADH + 2 H(+)
- glyoxylate dehydrogenase (acylating). glyoxylate + NADP(+) + CoA = oxalyl-CoA + NADPH + H(+)
- malonate-semialdehyde dehydrogenase (acetylating). (1) 3-oxopropanoate + NADP(+) + CoA = acetyl-CoA + CO2 + NADPH. (2) 3-oxopropanoate + NAD(+) + CoA = acetyl-CoA + CO2 + NADH
- aminobutyraldehyde dehydrogenase. 4-aminobutanal + NAD(+) + H2O = 4-aminobutanoate + NADH + 2 H(+)
- glutarate-semialdehyde dehydrogenase. 5-oxopentanoate + NADP(+) + H2O = glutarate + NADPH + 2 H(+)
- glycolaldehyde dehydrogenase. glycolaldehyde + NAD(+) + H2O = glycolate + NADH + 2 H(+)
- lactaldehyde dehydrogenase. (S)-lactaldehyde + NAD(+) + H2O = (S)-lactate + NADH + 2 H(+)
- 2-oxoaldehyde dehydrogenase (NAD(+)). 2-oxoaldehyde + NAD(+) + H2O = a 2-oxocarboxylate + NADH + 2 H(+)
- succinate-semialdehyde dehydrogenase (NAD(+)). succinate semialdehyde + NAD(+) + H2O = succinate + NADH + 2 H(+)
- branched-chain alpha-keto acid dehydrogenase system. 3-methyl-2-oxobutanoate + NAD(+) + CoA = 2-methylpropanoyl-CoA + CO2 + NADH
- 2,5-dioxovalerate dehydrogenase. 2,5-dioxopentanoate + NADP(+) + H2O = 2-oxoglutarate + NADPH + 2 H(+)
- methylmalonate-semialdehyde dehydrogenase (CoA acylating). 2-methyl-3-oxopropanoate + NAD(+) + CoA + H2O = propanoyl-CoA + hydrogencarbonate + NADH + H(+)
- benzaldehyde dehydrogenase (NAD(+)). benzaldehyde + NAD(+) + H2O = benzoate + NADH + 2 H(+)
- aryl-aldehyde dehydrogenase. an aromatic aldehyde + NAD(+) + H2O = an aromatic carboxylate + NADH + 2 H(+)
- carboxylate reductase (NADP(+)). an aromatic aldehyde + AMP + diphosphate + NADP(+) = an aromatic carboxylate + ATP + NADPH + H(+)
- L-aminoadipate-semialdehyde dehydrogenase. (1) (S)-2-amino-6-oxohexanoate + NADP(+) + H2O = L-2-aminoadipate + NADPH + 2 H(+). (2) (S)-2-amino-6-oxohexanoate + NAD(+) + H2O = L-2-aminoadipate + NADH + 2 H(+)
- aminomuconate-semialdehyde dehydrogenase. 2-aminomuconate 6-semialdehyde + NAD(+) + H2O = (2Z,4E)-2-aminomuconate + NADH + 2 H(+)
- (R)-dehydropantoate dehydrogenase. (R)-4-dehydropantoate + NAD(+) + H2O = (R)-3,3-dimethylmalate + NADH + 2 H(+)
- Transferred entry: 1.1.1.131 (mannuronate reductase)
- Transferred entry: 1.1.1.203 (uronate dehydrogenase)
- retinal dehydrogenase. retinal + NAD(+) + H2O = retinoate + NADH + 2 H(+)
- Transferred entry: 1.17.1.4 (xanthine dehydrogenase)
- N-acetyl-gamma-glutamyl-phosphate reductase. N-acetyl-L-glutamate 5-semialdehyde + phosphate + NADP(+) = N-acetyl-L-glutamyl 5-phosphate + NADPH + H(+)
- phenylacetaldehyde dehydrogenase. 2-phenylacetaldehyde + NAD(+) + H2O = 2-phenylacetate + NADH + 2 H(+)
- Deleted entry
- glutamate-5-semialdehyde dehydrogenase. L-glutamate 5-semialdehyde + phosphate + NADP(+) = L-glutamyl 5-phosphate + NADPH + H(+)
- hexadecanal dehydrogenase (acylating). hexadecanal + NAD(+) + CoA = hexadecanoyl-CoA + NADH + H(+)
- Transferred entry: 1.17.1.10 (formate dehydrogenase (NADP(+)))
- cinnamoyl-CoA reductase. (E)-cinnamaldehyde + NADP(+) + CoA = (E)-cinnamoyl-CoA + NADPH + H(+)
- Transferred entry: 1.1.1.312 (2-hydroxy-4-carboxymuconate semialdehyde hemiacetal dehydrogenase)
- formaldehyde dehydrogenase. formaldehyde + NAD(+) + H2O = formate + NADH + 2 H(+)
- 4-trimethylammoniobutyraldehyde dehydrogenase. 4-(trimethylamino)butanal + NAD(+) + H2O = 4-(trimethylamino)butanoate + NADH + 2 H(+)
- long-chain-aldehyde dehydrogenase. a long-chain fatty aldehyde + NAD(+) + H2O = a long-chain fatty acid + NADH + 2 H(+)
- 2-oxoaldehyde dehydrogenase (NADP(+)). 2-oxoaldehyde + NADP(+) + H2O = a 2-oxocarboxylate + NADPH + 2 H(+)
- long-chain-fatty-acyl-CoA reductase. a long-chain fatty aldehyde + NADP(+) + CoA = a long-chain fatty acyl-CoA + NADPH + H(+)
- pyruvate dehydrogenase (NADP(+)). pyruvate + NADP(+) + CoA = acetyl-CoA + CO2 + NADPH
- Deleted entry
- 4-hydroxyphenylacetaldehyde dehydrogenase. (4-hydroxyphenyl)acetaldehyde + NAD(+) + H2O = 4-hydroxyphenylacetate + NADH + 2 H(+)
- gamma-guanidinobutyraldehyde dehydrogenase. 4-guanidinobutanal + NAD(+) + H2O = 4-guanidinobutanoate + NADH + 2 H(+)
- Transferred entry: 1.1.1.279 ((R)-3-hydroxyacid-ester dehydrogenase)
- Transferred entry: 1.1.1.280 ((S)-3-hydroxyacid-ester dehydrogenase)
- butanal dehydrogenase. (1) butanal + NAD(+) + CoA = butanoyl-CoA + NADH + H(+). (2) butanal + NADP(+) + CoA = butanoyl-CoA + NADPH + H(+)
- phenylglyoxylate dehydrogenase (acylating). phenylglyoxylate + NAD(+) + CoA = benzoyl-CoA + CO2 + NADH
- glyceraldehyde-3-phosphate dehydrogenase (NAD(P)(+)) (phosphorylating). (1) D-glyceraldehyde 3-phosphate + phosphate + NADP(+) = (2R)-3-phospho-glyceroyl phosphate + NADPH + H(+). (2) D-glyceraldehyde 3-phosphate + phosphate + NAD(+) = (2R)-3-phospho-glyceroyl phosphate + NADH + H(+)
- 5-carboxymethyl-2-hydroxymuconic-semialdehyde dehydrogenase. 2-hydroxy-5-carboxymethylmuconate semialdehyde + NAD(+) + H2O = (2E,4Z)-5-hydroxypenta-2,4-diene-1,2,5-tricarboxylate + NADH + 2 H(+)
- 4-hydroxymuconic-semialdehyde dehydrogenase. cis,trans-4-hydroxymuconate semialdehyde + NAD(+) + H2O = maleylacetate + NADH + 2 H(+)
- 4-formylbenzenesulfonate dehydrogenase. 4-formylbenzenesulfonate + NAD(+) + H2O = 4-sulfobenzoate + NADH + 2 H(+)
- 6-oxohexanoate dehydrogenase. 6-oxohexanoate + NADP(+) + H2O = hexanedioate + NADPH + 2 H(+)
- 4-hydroxybenzaldehyde dehydrogenase (NAD(+)). 4-hydroxybenzaldehyde + NAD(+) + H2O = 4-hydroxybenzoate + NADH + 2 H(+)
- salicylaldehyde dehydrogenase. salicylaldehyde + NAD(+) + H2O = salicylate + NADH + 2 H(+)
- Transferred entry: 1.1.1.306 (S-(hydroxymethyl)mycothiol dehydrogenase)
- vanillin dehydrogenase. vanillin + NAD(+) + H2O = vanillate + NADH + 2 H(+)
- coniferyl-aldehyde dehydrogenase. (1) (E)-coniferaldehyde + NADP(+) + H2O = (E)-ferulate + NADPH + 2 H(+). (2) (E)-coniferaldehyde + NAD(+) + H2O = (E)-ferulate + NADH + 2 H(+)
- fluoroacetaldehyde dehydrogenase. fluoroacetaldehyde + NAD(+) + H2O = fluoroacetate + NADH + 2 H(+)
- glutamyl-tRNA reductase. (S)-4-amino-5-oxopentanoate + tRNA(Glu) + NADP(+) = L-glutamyl-tRNA(Glu) + NADPH + H(+)
- succinylglutamate-semialdehyde dehydrogenase. N-succinyl-L-glutamate 5-semialdehyde + NAD(+) + H2O = N-succinyl-L-glutamate + NADH + 2 H(+)
- erythrose-4-phosphate dehydrogenase. D-erythrose 4-phosphate + NAD(+) + H2O = 4-phospho-D-erythronate + NADH + 2 H(+)
- sulfoacetaldehyde dehydrogenase. sulfoacetaldehyde + NAD(+) + H2O = sulfoacetate + NADH + 2 H(+)
- abieta-7,13-dien-18-al dehydrogenase. abieta-7,13-dien-18-al + NAD(+) + H2O = abieta-7,13-dien-18-oate + NADH + 2 H(+)
- malonyl CoA reductase (malonate semialdehyde-forming). 3-oxopropanoate + NADP(+) + CoA = malonyl-CoA + NADPH + H(+)
- succinate-semialdehyde dehydrogenase (acetylating). succinate semialdehyde + NADP(+) + CoA = succinyl-CoA + NADPH + H(+)
- 3,4-dehydroadipyl-CoA semialdehyde dehydrogenase (NADP(+)). (3Z)-6-oxohex-3-enoyl-CoA + NADP(+) + H2O = cis-3,4-dehydroadipyl-CoA + NADPH + 2 H(+)
- 2-formylbenzoate dehydrogenase. 2-formylbenzoate + NAD(+) + H2O = phthalate + NADH + 2 H(+)
- succinate-semialdehyde dehydrogenase (NADP(+)). succinate semialdehyde + NADP(+) + H2O = succinate + NADPH + 2 H(+)
- long-chain acyl-[acyl-carrier-protein] reductase. (1) a long-chain fatty aldehyde + holo-[ACP] + NADP(+) = a long-chain fatty acyl-[ACP] + NADPH + H(+). (2) a long-chain fatty aldehyde + holo-[ACP] + NAD(+) = a long-chain fatty acyl-[ACP] + NADH + H(+)
- sulfoacetaldehyde dehydrogenase (acylating). sulfoacetaldehyde + NADP(+) + CoA = sulfoacetyl-CoA + NADPH + H(+)
- beta-apo-4'-carotenal dehydrogenase. 4'-apo-beta-carotenal + NAD(+) + H2O = neurosporaxanthin + NADH + 2 H(+)
- 3-succinoylsemialdehyde-pyridine dehydrogenase. 4-oxo-4-(pyridin-3-yl)butanal + NADP(+) + H2O = 4-oxo-4-(pyridin-3-yl)butanoate + NADPH + 2 H(+)
- alcohol-forming fatty acyl-CoA reductase (NADPH). a long-chain fatty acyl-CoA + 2 NADPH + 2 H(+) = a long-chain primary fatty alcohol + 2 NADP(+) + CoA
- 2-hydroxymuconate-6-semialdehyde dehydrogenase. (2Z,4E)-2-hydroxy-6-oxohexa-2,4-dienoate + NAD(+) + H2O = (2Z,4E)-2-hydroxyhexa-2,4-dienedioate + NADH + 2 H(+)
- geranial dehydrogenase. (2E)-geranial + NAD(+) + H2O = geranate + NADH + 2 H(+)
- propanal dehydrogenase (CoA-propanoylating). propanal + NAD(+) + CoA = propanoyl-CoA + NADH + H(+)
- L-glutamate gamma-semialdehyde dehydrogenase. L-glutamate 5-semialdehyde + NAD(+) + H2O = L-glutamate + NADH + 2 H(+)
- D-glyceraldehyde dehydrogenase (NADP(+)). D-glyceraldehyde + NADP(+) + H2O = (R)-glycerate + NADPH + 2 H(+)
- glyceraldehyde-3-phosphate dehydrogenase [NAD(P)(+)]. (1) D-glyceraldehyde 3-phosphate + NADP(+) + H2O = (2R)-3-phosphoglycerate + NADPH + 2 H(+). (2) D-glyceraldehyde 3-phosphate + NAD(+) + H2O = (2R)-3-phosphoglycerate + NADH + 2 H(+)
- 3-oxo-5,6-dehydrosuberyl-CoA semialdehyde dehydrogenase. 3-oxo-5,6-dehydrosuberyl-CoA semialdehyde + NADP(+) + H2O = 3-oxo-5,6-didehydrosuberyl-CoA + NADPH + 2 H(+)
- 3,6-anhydro-alpha-L-galactose dehydrogenase. (1) 3,6-anhydro-alpha-L-galactopyranose + NAD(+) + H2O = 3,6-anhydro-L-galactonate + NADH + 2 H(+). (2) 3,6-anhydro-alpha-L-galactopyranose + NADP(+) + H2O = 3,6-anhydro-L-galactonate + NADPH + 2 H(+)
- Transferred entry: 1.17.1.11 (formate dehydrogenase (NAD(+), ferredoxin))
- farnesal dehydrogenase. (2E,6E)-farnesal + NAD(+) + H2O = (2E,6E)-farnesoate + NADH + 2 H(+)
- L-2-aminoadipate reductase. (S)-2-amino-6-oxohexanoate + AMP + diphosphate + NADP(+) = L-2-aminoadipate + ATP + NADPH + H(+)
- 4-hydroxybenzaldehyde dehydrogenase (NADP(+)). 4-hydroxybenzaldehyde + NADP(+) + H2O = 4-hydroxybenzoate + NADPH + 2 H(+)
- 3-sulfolactaldehyde dehydrogenase. (1) (2S)-3-sulfolactaldehyde + NADP(+) + H2O = (2S)-3-sulfolactate + NADPH + 2 H(+). (2) (2S)-3-sulfolactaldehyde + NAD(+) + H2O = (2S)-3-sulfolactate + NADH + 2 H(+)
- 2-hydroxy-2-methylpropanal dehydrogenase. 2-hydroxy-2-methylpropanal + NAD(+) + H2O = 2-hydroxy-2-methylpropanoate + NADH + 2 H(+)
- 4-(gamma-glutamylamino)butanal dehydrogenase. (1) 4-(gamma-L-glutamylamino)butanal + NAD(+) + H2O = 4-(gamma-L-glutamylamino)butanoate + NADH + 2 H(+). (2) 4-(gamma-L-glutamylamino)butanal + NADP(+) + H2O = 4-(gamma-L-glutamylamino)butanoate + NADPH + 2 H(+)
- 5-formyl-3-hydroxy-2-methylpyridine 4-carboxylate 5-dehydrogenase. 5-formyl-3-hydroxy-2-methylpyridine-4-carboxylate + NAD(+) + H2O = 5-hydroxy-6-methylpyridine-3,4-dicarboxylate + NADH + 2 H(+)
- L-tyrosine reductase. L-tyrosinal + AMP + diphosphate + NADP(+) = L-tyrosine + ATP + NADPH + H(+)
- isopyridoxal dehydrogenase (5-pyridoxate-forming). isopyridoxal + NAD(+) + H2O = 5-pyridoxate + NADH + 2 H(+)
- [amino-group carrier protein]-6-phospho-L-2-aminoadipate reductase. [amino-group carrier protein]-C-terminal-N-(1-carboxy-5-oxopentan-1-yl)-L-glutamine + phosphate + NADP(+) = [amino-group carrier protein]-C-terminal-N-(1-carboxy-5-phosphooxy-5-oxopentan-1-yl)-L-glutamine + NADPH + H(+)
- pyruvate dehydrogenase system. pyruvate + NAD(+) + CoA = acetyl-CoA + CO2 + NADH
- 2-oxoglutarate dehydrogenase system. 2-oxoglutarate + NAD(+) + CoA = succinyl-CoA + CO2 + NADH
- [amino-group carrier protein]-5-phospho-L-glutamate reductase. [amino-group carrier protein]-C-terminal-gamma-(L-glutamyl-5-semialdehyde)-L-glutamate + phosphate + NADP(+) = [amino-group carrier protein]-C-terminal-gamma-(5-phospho-L-glutamyl)-L-glutamate + NADPH + H(+)
- glyceraldehyde-3-phosphate dehydrogenase (arsenate-transferring). arsenate + D-glyceraldehyde 3-phosphate + NAD(+) = 1-arsono-3-phospho-D-glycerate + NADH + H(+)
- alcohol-forming fatty acyl-CoA reductase (NADH). a long-chain fatty acyl-CoA + 2 NADH + 2 H(+) = a long-chain primary fatty alcohol + 2 NAD(+) + CoA
- Transferred entry: 1.2.1.77 (3,4-dehydroadipyl-CoA semialdehyde dehydrogenase (NADP(+)))
- fatty acyl-CoA reductase. hexadecanal + NADP(+) + CoA = hexadecanoyl-CoA + NADPH + H(+)
- Transferred entry: 1.2.1.86 (geranial dehydrogenase)

These make up enzyme class EC 1.2.1.-: Oxidoreductases > Acting on the aldehyde or oxo group of donors > With NAD(+) or NADP(+) as acceptor.
